GYS1 (Homo sapiens): relations recorded in PhosphoSitePlus

GYS1 has its phosphorylation controlled by GSK3B [PMID 14680475, 16873531, 17167773, 17478001, 17698598, 18669648 and 37 more]; MAPK11 [PMID 14680475, 17167773, 17698598, 18669648, 18691976, 19339242 and 30 more]; MAPK12 [PMID 14680475, 18691976, 19413330, 19690332, 21406692, 21712546 and 9 more]; MAPK13 [PMID 14680475, 18691976, 19413330, 19690332, 21406692, 21712546 and 9 more].
GYS1 has its state changed by GSK3B [PMID 8816781, 10364240, 14680475, 16873531, 17167773, 17478001 and 39 more].